Pyridoxal 5'-phosphate salvage in Brucella melitensis biotype 2 (strain ATCC 23457)

Class: Cofactor metabolism

Sub-pathway: pyridoxal 5'-phosphate from pyridoxamine 5'-phosphate
Step 1 of 1: Pyridoxine/pyridoxamine 5'-phosphate oxidase, gene pdxH (BMEA_A0447), UniProt C0RHC3, EC 1.4.3.5
  pyridoxamine 5'-phosphate + O2 + H2O = pyridoxal 5'-phosphate + H2O2 + NH4(+) [RHEA:15817]
  pyridoxine 5'-phosphate + O2 = pyridoxal 5'-phosphate + H2O2 [RHEA:15149]
  Cofactors: FMN
  Evidence for the pathway: by sequence model

Sub-pathway: pyridoxal 5'-phosphate from pyridoxine 5'-phosphate
Step 1 of 1: Pyridoxine/pyridoxamine 5'-phosphate oxidase, gene pdxH (BMEA_A0447), UniProt C0RHC3, EC 1.4.3.5
  pyridoxamine 5'-phosphate + O2 + H2O = pyridoxal 5'-phosphate + H2O2 + NH4(+) [RHEA:15817]
  pyridoxine 5'-phosphate + O2 = pyridoxal 5'-phosphate + H2O2 [RHEA:15149]
  Cofactors: FMN
  Evidence for the pathway: by sequence model
